Compound: Carboxyguanidine
KEGG compound C23127

Properties:
* Formula: C2H5N3O2
* Exact mass: 103.0382
* Mol weight: 103.08

Reactions:
* ATP + Guanidine + HCO3- <=> ADP + Orthophosphate + Carboxyguanidine (R13626, EC 6.3.4.26)
* Carboxyguanidine + H2O <=> Urea-1-carboxylate + Ammonia (R13628, EC 3.5.1.140)

Pathways:
* Atrazine degradation (map00791)
* Microbial metabolism in diverse environments (map01120)

Cross-references:
* PubChem: 522705643
